Ligand: Progesterone
Organism: Mus musculus

Receptors in cell-cell communication lists:
- Pgr (Progesterone receptor): listed by MEBOCOST; metabolite nuclear receptor